Pathway figure: Model of zymogen FXII signaling pathway
Paper: In vivo roles of factor XII. Thomas Renné, et al. Blood. 2012 Nov 22;120(22):4296-4303. PMC3507141, F3
Automatic matches of the figure's words to Homo sapiens gene names (unchecked): MAPK1, AKT1, ERBB4, EGFR, PLAUR, AKT3, ERBB3, ERBB2, AKT2

Caption: Model of zymogen FXII signaling pathway. FXII binds to domain 2 of uPAR and induces uPAR to communicate intracellularly through β1 integrins. Monoclonal antibody 6S6 to β1 integrin blocks this pathway. Cell stimulation through uPAR and integrin requires an interaction with 1 or more of the ErbB receptor kinases because the tyrosine inhibitors AG1478 or PP3 block FXII signaling. The MEK inhibitor PD98059 blocks FXII-induced ERK1/2 phosphorylation. LY294002, a PI3 kinase inhibitor, blocks FXII-induced Akt phosphorylation. Crosstalk between pERK1/2 and pAkt systems also occurs. Cleaved forms of HK (HKa) block binding of FXII to endothelial cells. Inhibition of any step of the FXII signaling pathways blocks cell proliferation and angiogenesis in HUVEC and aortic segments, respectively. Modified from Falati et al with permission.
